Reaction: NAD+ + H2O + D-Glyceraldehyde <-> NADH + H+ + D-Glycerate (SABIO-RK)

Bos taurus: aldehyde dehydrogenase (NAD+) (EC 1.2.1.3), ALDH2 (P20000). Source: Purification and characterization of aldehyde dehydrogenase from bovine liver (PMID 627210).
  D-Glyceraldehyde + NAD+ + H2O => H+ + D-Glycerate + NADH; tissue liver; rate law Michaelis-Menten; pH 8.5, 25 °C; Km(NAD+) 4.7e-05 M, concentration(NAD+) 0 to 0.00065 M, Vmax 1.9e-05 katal g^-1, concentration(D-Glyceraldehyde) 0.00056 M
  H2O + D-Glyceraldehyde + NAD+ => D-Glycerate + H+ + NADH; tissue liver; rate law Michaelis-Menten; pH 8.5, 25 °C; Vmax 1.9e-05 katal g^-1, Km(D-Glyceraldehyde) 0.00017 M, concentration(NAD+) 0.00065 M, concentration(D-Glyceraldehyde) 0 to 0.00056 M